Curated chemical-gene interactions, Comparative Toxicogenomics Database
Organism: organism not stated

The compound results in decreased activity of protein:
- ACHE (PMID 22023459)

Interactions in context:
- the compound results in increased carbamoylation of and results in decreased activity of ACHE protein (PMID 20557099)

Effects on cell and tissue processes:
- the compound results in decreased cell death, in Macrophages, Cell Line (PMID 19218096)

Compound: Rivastigmine (MeSH D000068836)
